Possible Homo sapiens genes, matched automatically to the figure's text: FRS2, GRB2, CDK2, MTOR, CCND1, CDK6, CDK4, SOX9, CDK1

Caption: Proposed mechanism of infigratinib and ribociclib in inducing differentiation and preventing dedifferentiation. Infigratinib inhibits FGFRs and effectively blocks downstream Ras/Raf/Mek and PI3K/Akt/mTOR pathways. This may lead to cell differentiation by reducing the expression of stem‐cell‐associated genes through the suppression of transcription factors such as SOX9. In addition, infigratinib reduces the expression of cell cycle proteins through the reduction in the Rb/E2F pathway. As cells gain resistance to infigratinib, cell cycle proteins are upregulated, leading to the inactivation of Rb and cell cycle progression. Ribociclib reverses resistance by blocking the CDK4/6/pRb axis, resulting in an increase in CYP3A4, albumin and HNF4α expression, forcing cells to remain in a differentiated state
Paper: Ribociclib enhances infigratinib‐induced cancer cell differentiation and delays resistance in FGFR‐driven hepatocellular carcinoma. Aldo Prawira, et al. Liver Int. 2021 Mar;41(3):608-620. PMC7894323, F6
Pathway figure: Infigratinib and ribociclib in inducing differentiation and preventing dedifferentiation
